Regulon: FKH2 regulon
Organism: Saccharomyces cerevisiae S288c
Source: YEASTRACT+
Targets: 2101 genes: 1754 with DNA binding evidence, 469 with expression evidence, 122 with both
Sign: positive means that the factor raises the gene's expression
Systematic name: YNL068C
Product: forkhead family transcription factor FKH2

ChIP (direct evidence; Madhani 1999, PMID 10535956). Strain S288c. Condition: Exponential phase cells cultivated in YPD growth medium. Genes bound (2):
CTS1, CLB2

ChIP (direct evidence; Zhu 2000, PMID 10894548). Strain W303. Condition: 15, 30, 45, 60 min after release of G1 phase synchronization. Genes bound (4):
SWI5, HST3, CLB2, IRC8

EMSA (direct evidence; Pic 2000, PMID 10899128). Strain S288c. Condition: SD medium. Genes bound (1):
ACE2

Chip-on-chip (direct evidence; Simon 2001, PMID 11572776). Strain S288c. Condition: YPD medium; mid-log phase. Genes bound (26):
HSL7, AMN1, SWI5, UTR2, RNR1, RAD51, YER189W, YRF1-2, CDC20, CLB6, YRF1-3, GIC1, SPO12, SIM1, CIS3, BUD4, CWP1, ACE2, CTS1, EXG1, TEM1, PDS5, CLN1, PCL1, CLB2,
PRY3

Chip-on-chip (direct evidence; Simon 2001, PMID 11572776). Strain S288c. Genes bound (6):
GIC2, DSE1, ALK1, DSE2, SUR7, SFG1

ChIP (direct evidence; Pic-Taylor 2004, PMID 15509804). Strain S288c. Condition: growth on galactose. Genes bound (1):
CLB2

EMSA (direct evidence; Freddie 2007, PMID 17670796). Strain S288c. Genes bound (1):
SWI5

ChIP (direct evidence; Voth 2007, PMID 17898805). Strain S288c. Genes bound (2):
CTS1, CLB2

ChIP (direct evidence; Veis 2007, PMID 17908798). Strain S288c. Genes bound (2):
RPD3, CLB2

ChIP (direct evidence; Moldón 2008, PMID 18815595). Strain S288c. Genes bound (1):
RAD3

Northern blot - wt vs mutant promoter sequence (direct evidence; Pondugula 2009, PMID 19596791). Strain S288c. Condition: YPD medium; mid-log phase. Genes positively regulated (1):
PHO5

ChIP (direct evidence; Pondugula 2009, PMID 19596791). Strain S288c. Condition: YPD medium; mid-log phase. Genes bound (1):
CLB2

EMSA (direct evidence; Darieva 2010, PMID 20385087). Strain S288c. Condition: in vitro. Genes bound (1):
SPO12

ChIP (direct evidence; Darieva 2010, PMID 20385087). Strain S288c. Genes bound (1):
CLB2

ChIP (direct evidence; Yelamanchi 2014, PMID 24324010). Strain S288c. Condition: YPD. Genes bound (2):
SWI5, CLB2

ChIP (direct evidence; Edenberg 2014, PMID 24324011). Strain S288c. Condition: MMS. Genes bound (2):
BUD4, CLB2

ChIP (direct evidence; Yan 2015, PMID 26082499). Strain S288c. Genes bound (1):
MOB1

RT-PCR - wt vs mutant promoter sequence (direct evidence; Malo 2016, PMID 27099939). Strain S288c. Condition: Glucose. Genes positively regulated (1):
SNF1

ChIP (direct evidence; Shi 2016, PMID 27555611). Strain S288c. Condition: Synchronous growth. Genes bound (2):
SWI5, CLB2

ChIP (direct evidence; Linke 2017, PMID 28649434). Strain BY4741. Condition: BY4741; YPD medium; 30.C; mid-log phase. Genes positively regulated (3):
CLB3, CLB1, CLB2

ChIP (direct evidence; Ghavidel 2018, PMID 29519938). Strain BY4741. Condition: YPD medium; early-log phase. Genes bound (2):
VMA7, VMA6

ChIP-exo (direct evidence; Mondeel 2019, PMID 31299083). Strain BY4741. Condition: SC medium 30.C overnight. Genes bound (15):
ATG42, SWI5, YHP1, PPN1, CDC20, MTC6, SPO12, JSN1, BUD4, UTH1, YML053C, SUR7, SCO1, CHS2, IRC8

Chip-on-chip (direct evidence; Lee 2002, PMID 12399584). Strain S288c. Condition: YPD medium; mid-log phase. Genes bound (182):
PHO3, SIF2, HSL7, YBR134W, CKS1, YBR138C, ATG42, ICS2, KAR4, PMP1, WHI4, GDH2, ERP3, CDC7, PST2, MRH1, PDS1, MRX14, SWI5, EKI1, KGD2, NUM1, YAP6, EXG2, DIN7,
TFB1, UTP4, YCG1, DIT2, YHP1, PPN1, RPL37B, PLM2, YPT31, ARG56, RNR1, ICP55, YER079W, PUP3, DSE1, RSP5, FRS2, GAT1, ROG3, PES4, MNT2, ADH4, ARO5, CDC20, SNF4,
YGL114W, YGL102C, STT3, ALK1, PMA1, BRP1, YGR050C, PRP31, DBF2, PEX35, SMI1, SNF6, RIM4, NPR3, RRM3, ERC1, GIC1, HXT1, CHS7, DSE2, MTC6, SPO12, BNR1, AIM20, AYR1,
CIS3, JSN1, BUD4, JJJ3, CPA2, YMR1, PXP2, RSF2, YJR128W, APE2, YKL097C, CWP2, YKL066W, YKR040C, YKR041W, UTH1, GLG1, RAX2, ACE2, ATG26, MMR1, PEX13, CTS1, RPS30A, ECM38,
EXG1, HRI1, BDF1, YLR400W, DUS3, DIF1, LSM3, MRPL4, TUB3, TEM1, RPS1B, YML053C, SUR7, GAL80, AIM32, AMD1, PDS5, SPC24, RPS16A, FDO1, SSO2, VTI1, CIK1, CLN1, SCJ1,
GAS3, ZWF1, TDA7, MDG1, APC1, YNL170W, YNL057W, YOL024W, IFM1, SGO1, RKI1, ENV9, SRL1, YOR248W, RPL20B, YOR314W, SFG1, COT1, NDD1, IQG1, CUP9, KIP2, FRK1, UME1, IDI1,
HOS3, ARP7, GLN1, CLB2, YPR148C, NCE102, OPT2, MYO4, FRT2, LTE1, KIN3, BNA4, BRN1, RIB1, HEK2, SHE1, SCO1, CHS2, ECM2, SLM4, ECM33, PRY3, TDH1, IRC8, MTR4,
ECM19, HXT12, SNR66, SUF11, YNCN0004W, YNCJ0015W, YNCG0009C

Chip-on-chip (direct evidence; Harbison 2004, PMID 15343339). Strain S288c. Genes bound (46):
PHO3, PHO5, PBY1, YMC2, AMN1, HSP30, PMP1, YCR025C, DUN1, SED1, YDR220C, YDR222W, YPT31, FIR1, SUT1, ALK1, ERG26, CLB1, OCA5, WSC4, OSH7, FKH1, ASG1, YKL097C, CWP2,
PTR2, PAU17, EIS1, HOF1, SSO2, ADD37, ROY1, YNL058C, OCA2, PTH4, SKM1, ASE1, WTM1, ABP140, IQG1, YPR195C, ACS1, FLC2, YAR070C, PHO11, YRO2

Chip-on-chip (direct evidence; Harbison 2004, PMID 15343339). Strain S288c. Condition: YPD medium; mid-log phase. Genes bound (122):
HSL7, CKS1, YBR138C, ATG42, KRR1, GDH2, ERP3, CDC7, MRH1, SWI5, EKI1, KGD2, NUM1, YAP6, DIN7, SSF2, UTP4, YCG1, YHP1, PPN1, RPL37B, PLM2, RNR1, ICP55, YER079W,
PUP3, RAD51, DSE1, RSP5, FRS2, GAT1, PES4, MNT2, ADH4, MND1, CDC20, YGL114W, PMA1, BRP1, YGR050C, DBF2, UBR1, SMI1, BNS1, RIM4, RRM3, ERC1, GIC1, DSE2, MTC6,
SPO12, AIM20, SIM1, CIS3, JSN1, BUD4, CPA2, YMR1, RSF2, YKR040C, UTH1, TIF1, RAX2, ACE2, ATG26, MMR1, CTS1, EXG1, BDF1, YLR400W, MRPL4, ATR1, TEM1, RPS1B, YML053C,
SUR7, PDS5, PGM2, SPC24, FDO1, VTI1, CIK1, CLN1, GAS3, TDA7, YNL174W, MDG1, APC1, YNL170W, SLM2, YNL046W, COG6, YNL040W, ENV9, SRL1, YOR248W, SFG1, KIP2, YPL142C, FRK1,
IDI1, HOS3, YPL025C, RMI1, GLN1, CLB2, NCE102, MYO4, FRT2, LTE1, KIN3, BRN1, RIB1, HEK2, HHF1, HHT1, SCO1, CHS2, SLM4, ECM33, IRC8, SDC25

Chip-on-chip (direct evidence; Workman 2006, PMID 16709784). Strain S288c. Genes bound (115):
HSL7, CKS1, YBR138C, ATG42, VVS1, SPB1, TMA17, SWI5, EKI1, AHA1, EXG2, UTP4, YCG1, YHP1, PPN1, RMT2, CYC7, TIM9, PIC2, RGI1, IGD1, PMR1, CDC20, VPS73, OLE1,
ALK1, PMA1, DBF2, NOP7, NSR1, PEX35, NPR3, GIC1, DSE2, MTC6, SPO12, CSS1, AIM20, ELO1, CDC6, TAH11, CDC8, JSN1, BUD4, RSF2, CWP2, UTH1, UBI4, NFG1, RAX2,
ACE2, ATG26, MMR1, CPR6, HSP60, LCB5, DUS3, SFP1, YML053C, SUR7, AMD1, SRC1, TSA1, SPC24, PAI3, SSO2, ADD37, VTI1, CIK1, GAS3, ZWF1, YNL058C, OCA2, SIS1, LST8,
YNR014W, HPF1, IFM1, HSP10, ASE1, SGO1, DCS2, MSB1, KIN4, ENV9, SRL1, BUD7, SPS4, SFG1, UME1, IDI1, HOS3, SVL3, CLB2, CUR1, OPT2, YPR196W, MYO4, FRT2, SSA1,
EFB1, ATG8, RIB1, HEK2, YBL029C-A, YBL029W, SCO1, CHS2, SLM4, ECM33, IRC8, YGL007C-A, YGL006W-A, YKL096C-B, MCO10

Chip-on-chip (direct evidence; Ostrow 2014, PMID 24504085). Strain S288c. Condition: Unspecified medium, 23.C, synchronized with alpha-factor, hydroxyurea or nocodazole. Genes bound (1570):
FLO9, NHP6B, YBR090C, TIM12, PHO3, PHO5, PBY1, FES1, YBR103C-A, YMC2, VID24, SND3, IML3, AIM3, TKL2, TEF2, MUD1, HSL7, YBR134W, CKS1, MEC1, YBR138C, ATG42, ICS2, AMN1,
TOS1, YSY6, EXO5, RPS6B, GDT1, YBR190W, RPL21A, YBR191W-A, RIM2, PGI1, YBR197C, MCM7, DUR12, YBR209W, PYC2, OM14, SWC5, PBP2, ARO4, DUG2, MRPL27, SSH1, BSD2, YCL076W, CHA1,
VAC17, PEX34, KAR4, SPB1, KTA1, PDI1, YCL041C, YCL042W, GLK1, ATG22, SRO9, GFD2, RRP7, HIS4, AGP1, YCL023C, KCC4, YCL021W-A, LEU2, DCC1, BUD3, GBP2, SGF29, STP22, CWH36,
LDB16, YCP4, CIT2, YCR006C, DFP3, SAT4, ADP1, PGK1, YCR013C, CTO1, SLM5, PMP1, YCR025C, RHB1, RPS14A, YCR050C, ACL1, RSC6, YIH1, TAH1, YCR064C, BUD31, HCM1, CPR4, IMG2,
SSK22, SOL2, ERS1, FUB1, SRB8, TUP1, YCR085W, CSM1, YCR087W, YCR087C-A, ABP1, HMRA2, HMRA1, YCR097W-A, SSB1, GDH2, UGA4, ACK1, MRPL11, TRM8, YDL199C, GGC1, RPL41A, AIR2, CLB3,
ARF2, RPL35B, PPH21, RPL41B, YDL129W, UBP1, RPS16B, RPL13A, YET3, YDL071C, BDF2, YDL068W, SYO1, RPS29B, TSR1, KNH1, STP4, SIT4, MRP10, BSC1, DIA3, TSC13, SLX5, YDL009C, RPT2,
YDR010C, SNQ2, ATG31, SES1, MRH1, YDR034C-A, CPP3, ARO3, KRS1, ENA1, YDR042C, NRG1, BAP3, HEM12, TPI1, TGL2, RPS13, RRG1, SED1, AFR1, SSS1, SLU7, RLI1, UBC13, BMH2,
MRX16, YDR133C, SWI5, EKI1, ENT5, YDR154C, CPR1, RPA14, YDR157W, HOM2, SAC3, ARG82, HMO1, SND1, YDR187C, CCT6, YDR209C, CPP2, HTB1, HTA1, ADK1, SIR4, COX20, HEM1, RTN1,
LYS4, AMD2, YAP6, SWM1, YDR262W, DIN7, YDR278C, MHR1, SUR2, PFU1, PMT7, GIC2, SSF2, UTP4, YCG1, FCF1, YDR340W, YDR341C, HXT7, HXT3, YPS7, SEM1, LSM6, RGA2, YRA1,
COI1, EFT2, MUS81, UBA2, HPT1, URH1, DIT2, DIT1, TRS120, ADE8, SIZ1, STE14, YDR417C, RPL12B, RAD30, HKR1, BNA7, TIF35, CYM1, NPL3, YDR433W, GPI17, YDR445C, YHP1, PPN1,
UGO1, RPL27B, TRS31, JIP4, VPS60, RIB3, PAC11, SLD5, RPL37B, PLM2, SAM2, GMC1, AGE1, API2, SNA2, RBA50, CIN8, POL5, RPL12A, RML2, FRD1, GLY1, YEL045C, IES6, GTA1,
UTR2, CYC7, UTR4, ANP1, UTR5, HYP2, MTC7, MCM3, ECM10, VMA3, URA3, TIM9, PMP2, GTT3, UBC8, GCN4, YEL008W, MIT1, IRC22, MNN1, NOP16, TMA20, PRE1, SBH2, GPA2,
RPN3, EDC2, ARB1, CAJ1, ISD11, TPA1, HOM3, PIC2, RNR1, PTP3, DOT6, MET6, YER091C-A, IES5, AIM11, PUP3, RAD51, SLX8, RPL23B, DSE1, RSP5, COM2, RPS26B, PMD1, GLC7,
YER137C, FTR1, LSM5, YER158C, BUR6, BMH1, PDA1, ISC10, SEC53, MOB2, RPL22B, MIL1, RIM15, YFL032W, HAC1, AGX1, STE2, EPL1, BUD27, FRS2, GAT1, MSH4, LOC1, YPI1, RPN11,
GCN20, AIP5, IGD1, YFR018C, FAB1, HIS2, SMC2, RPL2A, RRT5, RPL29, QCR6, PHO4, YFR035C, CDC26, PRE4, RET2, RPN12, IRC7, VEL1, MNT2, ADH4, PDE1, BRR6, OST5, MTC3,
ARO8, EMP24, YGL199C, MDS3, GCN1, CDC55, RPS26A, YGL188C, XRN1, NUP49, RCK1, ARO2, RPL9A, MRM2, RPL1B, PCL10, SOH1, MET13, MON1, RPS2, NAB2, GPG1, YGL118C, ARO5, CDC20,
VPS73, RPL28, YGL102C, YGK1, SEH1, TOS8, MF(ALPHA)2, YGL088W, MMS2, MAD1, HNM1, RPL7A, PYC1, ERV14, RPT6, ALG13, YGL039W, RPL24A, CGR1, PIB2, ALK1, PDR1, ERG4, LEU1, PMA1,
BRP1, PMC1, ERG26, RPS25A, MSP1, TIM21, RPL26B, BUD9, YGR050C, YGR051C, FMP48, MUP1, RSC1, ERG25, PEX8, UTP22, ASK10, VOA1, YGR107W, CLB1, CLB6, YGR111W, YGR117C, RPS23A, NUP57,
YGR122C-A, ASN2, LSB1, YGR137W, SKN1, THI4, NAT2, RPL24B, YGR151C, YGR164W, MRPS35, ERG1, YGR176W, RNR4, TIM13, YGR182C, UBR1, TFG1, CRH1, TDH3, RSM27, TOS2, PET54, SMI1, BNS1,
YHB1, PFK1, MGA1, COQ6, GND2, PXR1, YOR1, BGL2, ERV29, ZUO1, VMR1, SBP1, RPL8A, OCA5, WSC4, YHL026C, SNF6, RIM4, NPR3, DUR3, RPS20, RPL14B, OSH7, GPA1, TIM10,
ERG11, SOD2, TDA3, RPL27A, DIA4, DED81, YHR020W, RPS27B, YHR022C, MYO1, RRM3, ERC1, YHR033W, FSH1, SMF2, CIC1, GIC1, HXT1, YHR095W, YHR125W, FUR1, RPL42B, CHS7, DCD1, SKG6,
PEX28, MTC6, SPO12, RTT107, YHR173C, ENO2, CTR2, ROF1, PFS1, LNP1, RPS4B, CSS1, AIM20, MLP2, RPL40A, VHS2, FLX1, RPL16A, AYR1, SIM1, RPI1, RHO3, YIL102C, BMT5, PRK1,
LYS12, MAM33, RPS24B, RNR3, FIS1, EFM4, RGI2, DFG10, EST3, PAN1, EGH1, GAT4, VLD1, YJL213W, ACO2, MBB1, PHO90, SOP4, RPS14B, RPS22A, RPL39, BUD19, ATG27, RPL17B, JJJ2,
PIR5, HSP150, CIS3, RPA34, GLG2, RPS21B, YJL135W, LCB3, PBS2, RPE1, YJL120W, YJL119C, YJL118W, PHO86, MDV1, YJL028W, YJL027C, RNR2, APS3, BBC1, MPS3, VTC4, RPC17, TDH2, MET3,
ILV3, YJR018W, SSC1, TAH11, ANB1, CYC1, RAD7, HIT1, YJR056C, NPA3, OPI3, MOG1, CDC11, MIR1, BNA2, JSN1, BUD4, SFC1, AIM25, RSM26, SOD1, ADO1, PXP2, NNF1, YJR114W,
ATP2, IBA57, RPS5, RSF2, YJR128W, PMT4, MGM101, RPS4A, YJR146W, HMS2, BAT2, JEN1, TRP3, UBA1, MNN4, PEX1, YKT6, MIA40, HYM1, RPL17A, MCD4, YKL162C-A, RPS27A, RSM22, SRP102,
YKL153W, GPM1, SDH1, AVT3, PGM1, VPH2, SBA1, KTI12, APE1, YKL102C, HSL1, YKL097C, CWP2, CWP1, RRP14, TEF4, VMA5, YKL070W, YKL069W, YKL063C, MSN4, NUP120, DEF1, MDM35, YKL053W,
ASK1, SFK1, VPS24, AIM26, YKL036C, UGP1, IXR1, YKL031W, YKL030W, URA6, SKA1, ATP7, PUT3, UFD4, MRT4, LAC1, CAP1, SFT1, RPL14A, MET14, FPT1, PRY2, GCN3, BCH2, SPC34,
KAE1, GAP1, YKR040C, YKR041W, UTH1, RPS21A, KTR2, TFA2, SIS2, YKR073C, AIM29, RPL40B, MLP1, RNP1, RPL8B, TPO1, ISA1, SSA2, COX19, PUF3, YEH1, CMS1, SED5, AAT2, ADE16,
RPL15A, MLH2, NFG1, TRX1, PDC1, MNL2, SHM2, REX2, FRS1, RPL22A, BUD28, BMT6, PER33, RFU1, BUD20, RPL10, YLR076C, FMP25, EMP70, RAX2, ICT1, MIM2, ERG27, YLR101C, SEN2,
YLR108C, AHP1, CCW12, YLR111W, YLR112W, HOG1, YPS1, ACE2, USB1, CKI1, SLS1, RRN5, DPH6, GID11, YLR149C-A, STM1, ACS2, RNH203, TFS1, YLR179C, SAM1, TOS4, RPL37A, EMG1, ATG26,
MMR1, YLR225C, BUR2, ECM22, CDC42, YLR230W, EST1, TOP3, YLR235C, YLR236C, THI7, FAR10, CDD1, ERF2, YEF3, SSP120, YLR257W, GSY2, RPS28B, YCS4, YLR278C, YLR280C, PUT7, CTS1, YLR287C,
RPS30A, HRI1, YLR302C, MET17, RPL38, NMA1, RPS25B, YLR334C, NUP2, VRP1, YLR339C, RPP0, SPO77, FKS1, RPL26A, YLR345W, KAP95, DIC1, YLR349W, BUD8, TAL1, ILV5, MDM30, VID22, YLR374C,
STP3, STE23, CCW14, COX8, BDF1, YLR400W, INA1, URA4, ATG23, IMD3, ECM30, DIF1, CAR2, SEC39, RPS1A, RPL6B, FPR4, TUB3, PHO84, NUP188, CAC2, RPM2, YML090W, YML089C, UFO1,
RPL6A, COG8, TEM1, RPS1B, NTE1, HUG1, SML1, CMP2, IMD4, SPC2, YML053C, SUR7, GAL80, VPS71, AMD1, YML034C-A, SRC1, TSA1, RPS18B, YML6, RPS17A, CDC5, MIX17, AIM34, MVP1,
HXT2, CLU1, SEC59, YMR013W-A, BUD22, SOK2, SPO20, MSS1, MRPL3, EIS1, HOF1, MSN2, ARA2, ARG80, MCM1, FAR3, AAC1, YMR057C, FET3, NAT4, MOT3, PDS5, NPL6, LAF1, ILV2,
ASC1, SPC24, SHH3, ASI1, RPL15B, YMR122C, NCW1, RRB1, JLP2, REC114, YMR141C, RPL13B, NDE1, AIM36, YMR158C-A, INP2, SSO2, ADD37, RTP1, HSC82, YMR187C, MRPS17, GCV2, YMR193C-A, RPL36A,
YMR194C-A, ICY1, YMR196W, CLN1, INP1, PFK2, YMR206W, GAS3, RPS10B, PEP5, RPL20A, ADG3, RKR1, YMR265C, RSN1, GSR1, LCB1, PRC1, SCW10, FKS3, YMR306C-A, GAS1, YMR315W, FET4, KRI1,
RPS19B, RPL18B, TOS6, YNL285W, WSC2, POP3, HCH1, PIK1, GIS2, CWC25, SUI1, SLA2, ZWF1, PDR16, YNL208W, RHO5, YNL179C, RPS3, RPL42A, CBK1, YGP1, ASI2, PGA1, IGO1, FYV6,
KRE33, TOM70, NCS2, YNL115C, YNL114C, RPC19, DBP2, CYB5, LEU4, MET4, PHO23, RPS7B, YNL089C, TOP2, FKH2, YNL067W-A, RPL9B, SUN4, AQR1, YDJ1, MTQ1, COG5, BCL1, HHT2, HHF2,
SSN8, YNL018C, YNL017C, PUB1, PBI2, ASI3, SIS1, LST8, CIT1, YNR001W-A, NRM1, ACC1, TIM23, RCF2, ARE2, LYS9, BRE5, YNR061C, PUL4, CDC33, MDH2, TRM13, TRM11, HRP1, SMF1,
RPS19A, RPL18A, MDY2, SHR5, ZEO1, INO4, YOL107W, YOL106W, DUF1, MHF1, ADH1, ATG19, ARG1, YOL057W, PSH1, DDR2, GAL11, NOP12, RPS15, RPP2A, PRE6, YOL035C, SMC5, MDM38, MIM1,
LAG2, TSR4, TOS7, YOL013W-A, HTZ1, PLB3, TSR3, SGT2, TIR2, AUS1, AHC1, HST3, HMS1, HIR2, CKB2, GLO4, CUE5, WHI2, RSB1, YOR050C, ETT1, ASE1, RPL3, YNG1, CYT1,
SGO1, CDC21, UFE1, YOR082C, LPX1, OST3, TCB1, YVC1, VPS21, ECM3, RGS2, SWT1, RPS28A, GLN4, GAC1, RPS30B, FYV12, SER1, PEX27, BFR1, YOR199W, YOR200W, DSC3, RPB8, YOR225W,
WTM1, MKK1, RPL33B, IRC13, DFR1, ENV9, SRL1, YOR248W, VPH1, FSF1, YTM1, TPO4, MOD5, RIM20, YOR277C, HEM4, YOR292C, RPS10A, RRS1, TIM18, MUM3, MBF1, YOR302W, CPA1, ISW2,
COT1, FAA1, TYE7, PYK2, PUT4, CIN1, GDS1, PRT1, PRE10, RPS12, GDH1, YOR376W, THI21, VIK1, YAH1, YPL251W, ATG41, RPL36B, FAS2, USV1, ALG5, NEW1, FLC1, CUP9, OYE3,
DAP1, KIP2, PEP4, YPL142C, GIP3, ISU1, RPL5, SPO19, IDI1, HOS3, PEX25, CAR1, MOT1, RPS9A, YPL080C, RPL21B, YPL062W, ALD6, MFM1, DIG1, CAM1, EGD1, SVL3, ERG10, SKS1,
YPL025C, RMI1, VTC3, CTF19, LSP1, ULA1, CIT3, SUT2, CMR3, YOP1, HTS1, ARP7, GLN1, VMA13, PUF2, RPL43A, YPR044C, YPR050C, NHP6A, SMK1, UBA3, ISA2, LTP1, TKL1, YPR074W-A,
OPY2, YPR076W, YPR077C, TEF1, RPL11A, PRE2, GLD1, CLB2, CLB5, YPR123C, NAT3, RPS23B, KAR3, YPR142C, RRP15, NOC4, ASN1, NCE102, YPR150W, SUE1, TDA6, KRE6, SEC23, SMX3, DPM1,
PZF1, RPO26, OPT2, YPR195C, ACS1, FLC2, CYC3, CDC19, YAL037W, RBG1, FUN12, MYO4, FRT2, LTE1, ERP2, SSA1, EFB1, VPS8, KIN3, ATP1, BRN1, ROX3, RPL32, SCS22, HOI1,
BOI1, ATG8, ILS1, AAR2, RPS8A, KTI11, COR1, YBL044W, ECM13, PRE7, RIB1, HEK2, PET9, YBL029C-A, YBL029W, ACH1, HTA2, HTB2, ECM15, FLR1, HHF1, HHT1, IPP1, YBR032W, EDS1,
CSG2, SCO1, CHS2, TCM62, REB1, REG2, YBR051W, PRP6, MRX18, TIP1, BAP2, TAT1, SPT7, UBC4, TEC1, RPL19A, AAC3, IST2, RFC5, POL30, IML2, SCP160, PRY1, PRY3, ICS3,
NET1, MRPL8, COA3, LAS21, IRC8, UBX6, SDH9, GYP6, YJL043W, MHP1, SNX4, VPS53, ECM19, COQ21, YCR024C-B, EGO2, TRR4, LYS20, YDR524C-B, YER053C-A, YGL007C-A, MIN10, YGL006W-A, YGL188C-A, SOE1,
HSX1, SUF10, YGR240C-A, YHL015W-A, YHR007C-A, YHR022C-A, YIL134C-A, YJL136W-A, MCO6, IMT1, LLP1, YKL096C-B, YKL068W-A, LYS21, YLR264C-A, EMT5, YMR001C-A, TRN1, CMC4, YMR230W-A, YMR242W-A, VMA9, EMT2, YNL067W-B, SLO1,
KSH1, EMT1, MIP6, YOL019W-A, YOL013W-B, YOR032W-A, YOR072W-B, YOR316C-A, IMT4, SPO24, YPR108W-A, SUF1, YAL037C-A, YBL071C-B, MNC1, YJL077W-B, EMT4, YJL047C-A, YNCD0004W, SUF11, SUF16, SUF17, SUF2, SUF20, SUF3,
SUF4, SUF5, SUF6, SUF7, SUF8, SUF9, SUP17, SUP2, SUP3, SUP4, SUP5, SUP53, SUP54, SUP56, SUP61, SUP7, YLR412C-A, YPR159C-A, YNCF0011C, YNCG0034W, YNCJ0005C, YNCK0008W, YNCK0019W, YNCL0035C, YNCM0018C,
YNCM0035C, YNCE0016C, YNCG0036W, YNCL0004C, YNCO0029C, YNCB0017C, YNCG0030C, YNCP0007C, YNCP0018C, YNCB0016W, YNCD0012W, YNCG0021W, YNCG0023C, YNCI0010C, YNCJ0006W, YNCJ0012W, YNCJ0026W, YNCK0018C, YNCL0008W, YNCL0040W, YNCO0019W, YNCD0021C, YNCI0004W, YNCC0001C, YNCE0012W,
YNCE0027C, YNCG0016C, YNCG0022W, YNCI0011W, YNCJ0002C, YNCK0005C, YNCL0044W, YNCM0010W, YNCB0002W, YNCD0023C, YNCF0005C, YNCG0020C, YNCH0009C, YNCH0010C, YNCM0019W, YNCN0006W, YNCP0008C, YNCP0011C, YNCB0005C, YNCD0001W, YNCD0020W, YNCE0004C, YNCF0008C, YNCG0043C, YNCJ0017C,
SUF23, YNCO0004C, YNCP0023W, YNCE0021C, YNCG0003C, YNCH0001W, YNCK0012C, YNCM0020W, YNCB0004W, YNCD0015C, YNCE0025C, YNCE0029C, YNCG0033W, YNCI0003C, YNCI0005W, YNCN0012C, YNCN0015W, YNCP0020W, YNCP0024C, YNCL0033C, YNCD0026W, YNCD0029C, YNCE0022C, YNCF0014C, YNCG0005W,
YNCJ0018W, YNCK0007W, YNCG0004W, YNCG0029C, YNCK0021W, YNCO0016W, YNCD0031C, YNCG0008W, YNCG0040C, YNCL0034W, YNCM0027W, YNCN0007W, YNCG0028W, YNCB0001W, YNCB0012W, YNCD0008W, YNCK0004W, YNCL0049C, YNCJ0029W, YNCL0037W, YNCC0005W, YNCF0004C, YNCK0003W, YNCN0003W, YNCN0017W,
YNCO0005W, YNCO0018W, YNCL0001W, YNCN0011W, YNCO0011W, YNCB0013W, YNCC0010C, YNCD0009W, YNCE0014W, YNCE0008C, YNCH0005W, YNCL0009C, YNCD0013C, YNCJ0008W, YNCK0017W, YNCL0007W, YNCO0012C, YNCB0015W, YNCD0011W, YNCE0010W, YNCG0038C, YNCG0032W, YNCJ0011W, YNCK0006C, YNCM0033C,
YNCM0004C, YNCD0006W, YNCD0019C, YNCD0028W, YNCE0005W, YNCG0025C, YNCH0004C, YNCJ0023C, YNCO0008W, YNCC0014W, YNCH0003C, YNCI0002W, YNCJ0001C, YNCN0010C, YNCO0002W, YNCO0013C, YNCG0027W, YNCG0046W, YNCE0026W, YNCG0018C, YNCG0002C, YNCJ0015W, YNCK0011C, YNCL0036C, YNCM0023C,
YNCM0029C, YNCD0022C, YNCH0016C, YNCB0011C, YNCD0007C, YNCG0009C, YNCG0042C, YNCJ0019C, YNCK0010W, YNCM0022C, YNCD0024C, YDR524W-C, MIN7, YCL048W-A, YDL007C-A, YDL022C-A, YER145C-A, YJL077W-A, MIN9, YNCL0039W

ChIP-exo (direct evidence; Rossi 2021, PMID 33692541). Strain BY4741. Condition: YPD medium, 25.C. Genes bound (188):
TEF2, HSL7, CKS1, YBR138C, ATG42, ICS2, AMN1, COS2, VAC17, YCR025C, BUD31, TUP1, YCR085W, PSA1, PRM7, BSC1, GAL3, SNQ2, ENA5, ENA2, ENA1, RAD55, SED1, SWI5, EKI1,
SWM1, DIN7, AKR1, GIC2, TFB1, HKR1, YHP1, PPN1, RPL37B, PLM2, API2, SNA2, UTR2, MIT1, TIR1, YPT31, FIR1, RNR1, RSP5, GAT1, STR3, MND1, NAB2, CDC20, SCW11,
CWH41, STT3, ALK1, BRP1, KSS1, BUD9, PRP31, DBF2, TDH3, SMI1, WSC4, RPP1, DSE2, MTC6, SPO12, ENO2, IMA3, BNR1, AIM20, SIM1, RGI2, VHR1, FLO11, HXT9, ELO1,
CIS3, TDH2, JSN1, BUD4, RPS4A, YJR146W, BAT2, DAN4, YKL097C, CWP2, YKR041W, UTH1, PAU18, PDC1, RAX2, ARP6, CCW12, ACE2, USB1, ASP3-3, YLR161W, YLR162W, ATG26, MMR1, PDR8,
BOP2, CTS1, YLR287C, ECM38, EXG1, DIF1, CAR2, COS3, TEM1, RPS1B, SML1, SUR7, PLB2, YMR007W, EIS1, HOF1, GID8, RPS16A, FDO1, ICY1, CLN1, SCJ1, GAS3, FKS3, PCL1,
WSC2, YNL146W, MFA2, SUN4, YNL058C, OCA2, LRO1, NRM1, HXT17, MAN2, ADH1, AHC1, HST3, CIN5, YOR029W, ASE1, SGO1, ATG40, PDR5, WTM2, WTM1, DFR1, ENV9, SRL1, NDD1,
NUD1, IQG1, CIN2, KIP2, FRK1, IDI1, HOS3, SUT2, GLN1, TEF1, CLB2, NCE102, CDC19, MYO4, FRT2, LTE1, KIN3, COR1, YBL044W, RIB1, HEK2, YBL029C-A, FLR1, SCO1, CHS2,
SLM4, ECM33, PRY1, PRY3, IRC8, YCR024C-B, YDR524C-B, YIR018C-A, YLR285C-A, AMK1, YOR072W-B, SPO24, YLR157W-D

Northern blot - wt vs TF mutant (indirect evidence; Hollenhorst 2000, PMID 10747051). Strain S288c. Condition: YPD medium; mid-log phase. Genes positively regulated (1):
CLB2

Microarray analysis - wt vs TF mutant (indirect evidence; Zhu 2000, PMID 10894548). Strain W303. Condition: 15, 30, 45, 60 min after release of G1 phase synchronization. Genes negatively regulated (14):
YPC1, HSP31, PIC2, PNC1, CRG1, YPS6, FMP33, YML131W, GTO3, YGP1, SMF1, HAL1, PRX1, MIP6

Microarray analysis - wt vs TF mutant (indirect evidence; Zhu 2000, PMID 10894548). Strain W303. Condition: 15, 30, 45, 60 min after release of G1 phase synchronization. Genes regulated, sign not stated (7):
CYK3, BUD9, SIC1, GAS3, SFG1, CLN3, KIN3

Northern blot - wt vs TF mutant (indirect evidence; Zhu 2000, PMID 10894548). Strain W303. Condition: 0-180 min after release of G1 phase synchronization. Genes regulated, sign not stated (2):
SWI5, CLB2

Microarray WT vs TF (FKH1/2) double deletion mutant (expression oscilation during cell cycle) (indirect evidence; Zhu 2000, PMID 10894548). Strain W303. Condition: 15, 30, 45, 60 min after release of G1 phase synchronization. Genes regulated, sign not stated (1):
PRY3

 (Koranda 2000, PMID 10894549). Strain S288c. Genes regulated, sign not stated (2):
SWI5, CLB2

Northern blot - wt vs TF mutant (indirect evidence; Pic 2000, PMID 10899128). Strain S288c. Condition: cell cycle periodic activation. Genes positively regulated (2):
SWI5, CLB2

Northern blot - wt vs TF mutant (indirect evidence; Pic 2000, PMID 10899128). Strain S288c. Condition: cell cycle periodic activation (2nd cycle). Genes positively regulated (1):
CLN2

 (Pic 2000, PMID 10899128). Strain S288c. Genes regulated, sign not stated (1):
HEK2

Gus - wt vs TF mutant (indirect evidence; Kumar 2000, PMID 10959837). Strain S288c. Condition: YPD medium; mid-log phase. Genes positively regulated (1):
SWI5

Northern blot - wt vs TF mutant (indirect evidence; Kumar 2000, PMID 10959837). Strain S288c. Condition: YPD medium; mid-log phase. Genes positively regulated (1):
CDC5

lacZ - wt vs TF mutant (indirect evidence; Kumar 2000, PMID 10959837). Strain S288c. Condition: YPD medium; mid-log phase. Genes positively regulated (1):
CLB2

Microarray analysis - wt vs TF mutant (indirect evidence; Shapira 2004, PMID 15371544). Strain S288c. Genes regulated, sign not stated (10):
AMN1, SWI5, GIC2, DSE1, ALK1, DSE2, CTS1, SUR7, SFG1, CLB2

Northern blot - wt vs TF mutant (indirect evidence; Pic-Taylor 2004, PMID 15509804). Strain S288c. Condition: Δfkh1 cells synchronized with α-factor (block and release of G1 phase). Genes positively regulated (2):
SWI5, ACE2

Northern blot - wt vs TF mutant (indirect evidence; Sherriff 2007, PMID 17283050). Strain S288c. Condition: YPD medium; mid-log phase. Genes positively regulated (1):
CLB2

Northern blot - wt vs TF mutant (indirect evidence; Casey 2008, PMID 18045995). Strain W303-1A. Condition: wt vs TF mutant. Genes positively regulated (1):
CLB2

Northern blot - wt vs TF mutant (indirect evidence; Sekiya 2009, PMID 20057164). Strain YOC3191. Condition: fks1-1154 cells and fks1-1154 cells overexpressing FKH2 gene of each strain were incubated in YPGS (YPD with 2% galactose and 0.1% sucrose instead of 2% of glucose) at 25.C for 3h. G1 cells were isolated and cultured in YPGS containing 15 microh/mL nocodazole for 240min at 37.C. Genes positively regulated (1):
CLB2

RT-PCR - wt vs TF mutant (indirect evidence; Chavel 2010, PMID 20333241). Strain SIGMA1278b. Condition: wt vs DELTAfkh1DELTAfkh2: total RNA was isolated from 25 ml cultures grown in YEP GAL for 8h. Genes positively regulated (2):
MSB2, FLO11

Microarray analysis - wt vs TF mutant (indirect evidence; Reimand 2010, PMID 20385592). Strain S288c. Condition: YPD medium; mid-log phase. Genes positively regulated (1):
YML094C-A

RT-PCR - wt vs TF mutant (indirect evidence; Linke 2013, PMID 23874301). Strain S288c. Condition: G2/M phase arrested cells. Genes positively regulated (1):
CLB2

Northern blot - wt vs TF mutant (indirect evidence; Shi 2016, PMID 27555611). Strain S288c. Condition: YPD growth in a DELTAfkh1 strain. Genes positively regulated (3):
CDC5, PRT1, CLN2

RT-PCR - wt vs TF mutant (indirect evidence; Linke 2017, PMID 28649434). Strain BY4741 fkh2DELTA. Condition: BY4741 fkh1DELTA; yeast cells treated with 5 microg/ml NOCODAZOLE; YPD medium; 30.C. Genes positively regulated (4):
CLB3, CLB1, CLB4, CLB2

RT-PCR - wt vs TF mutant (indirect evidence; Linke 2017, PMID 28649434). Strain BY4741 fkh1DELTAfkh2DELTA. Condition: BY4741 fkh1DELTAfkh2DELTA; yeast cells treated with 5 microg/ml NOCODAZOLE; YPD medium; 30.C. Genes positively regulated (4):
CLB3, CLB1, CLB4, CLB2

RT-PCR - wt vs TF mutant (indirect evidence; Linke 2017, PMID 28649434). Strain BY4741 fkh2DELTA. Condition: BY4741 fkh1DELTA; yeast cells treated with 75 mM Hydroxyurea; YPD medium; 30.C. Genes positively regulated (4):
CLB3, CLB1, CLB4, CLB2

RT-PCR - wt vs TF mutant (indirect evidence; Linke 2017, PMID 28649434). Strain BY4741 fkh1DELTAfkh2DELTA. Condition: BY4741 fkh1DELTAfkh2DELTA; yeast cells treated with 75 mM Hydroxyurea; YPD medium; 30.C. Genes positively regulated (4):
CLB3, CLB1, CLB4, CLB2

Western blot - wt vs TF mutant (indirect evidence; Linke 2017, PMID 28649434). Strain BY4741 fkh2DELTA. Condition: BY4741 fkh2DELTA; YPD medium; 30.C. Genes positively regulated (1):
CLB3

RT-PCR - wt vs TF mutant (indirect evidence; Ghavidel 2018, PMID 29519938). Strain BY4741 fkh1DELTAfkh2DELTA. Condition: BY4741 fkh1DELTAfkh2DELTA vs WT; YPD medium; young cells. Genes negatively regulated (6):
VMA1, VMA8, VMA21, VMA10, VMA6, VMA13

RT-PCR - wt vs TF mutant (indirect evidence; Sukegawa 2018, PMID 29853633). Strain S288C hog1DELTAfkh2DELTA. Condition: Strains with fks1 mutant allele (temperature-sensitive mutant); YPD medium; 37.C. Genes positively regulated (1):
CLB2

RT-PCR - wt vs TF double mutant (indirect evidence; PMID 37423303). Strain W303. Condition: sincronized G2/M phase cells (cell cycle). Genes positively regulated (3):
SWI5, CLB2, IRC8

 (Althoefer 1995, PMID 7565744). Strain S288c. Genes regulated, sign not stated (2):
SWI5, CLB2

Microarray analysis - wt vs TF mutant (indirect evidence; Zhu 2000, PMID 10894548). Strain W303. Condition: 15, 30, 45, 60 min after release of G1 phase synchronization. Genes positively regulated (33):
BUD3, GDH2, PCL9, SWI5, SIT1, DSE1, SCW11, ALK1, CLB1, MYO1, DSE2, PHO12, AIM20, TAO3, MOB1, BUD4, ACE2, MMR1, FRE1, CTS1, BDF1, SRC1, CDC5, EGT2, SUN4,
YNL058C, HST3, SPS4, IQG1, KIP2, FRK1, CLB2, PRY3

Microarray analysis - WT vs TF Deletion (indirect evidence; Reimand 2010, PMID 20385592). Strain BY4741; S288C; R1158. Condition: Standard YPD conditions Dataset ewxtracted from The Longhorn Array Database (LAD). Transcription factor gene deletion. Genes positively regulated (342):
YBR089W, GRS1, OPY1, MAK5, RIB7, CNS1, TYR1, KRR1, RRP7, MRPL32, RVS161, CDC50, TRM8, SAS10, CCT4, RPL13A, SYO1, ACL4, ATC1, UME6, RNH202, RRP45, MRPL35, FCF1, SVF1,
SBE2, DXO1, VPS74, VMA8, RAD23, EDC3, SMB1, TPA1, TRP2, UBC6, YCK3, NSA2, SPT15, MYG1, YFL068W, RPN11, ROK1, TAF6, NSA1, ARC1, LCL3, DBP3, THG1, TIM21, YGR079W,
DRN1, RRP46, YGR117C, COG2, YGR127W, ENP2, NSR1, YGR160W, RBG2, HGH1, SKI6, MRPL9, NOP19, PUP2, COQ6, FOL2, SBP1, VPS29, ARD1, INM1, SSZ1, LRP1, YHR125W, ECM14, CRP1,
MOB1, BMT5, SEC28, AGE2, FAF1, DOT5, NUC1, ERG20, SSY5, RPA34, LSM1, GZF3, SUI2, URB2, CCT5, LIA1, MOG1, BAT2, YRA2, SAC1, PRS1, SNU114, DBR1, RPT1, RPC25,
SBA1, KTI12, CYT2, SMY1, MAK11, RAM2, MRT4, CAP1, RPC37, TRM2, RPF2, YLL037W, HIF1, DRS1, NOC3, SED5, BUD20, REX3, SRN2, DIP2, MAS1, CBF5, TOS4, NMT1, PWP1,
NOP56, YLR198C, RSA3, UTP13, UCC1, BUR2, GPN3, LCB5, NEJ1, NNT1, COQ11, SFH1, YLR358C, DUS4, BER1, CDC73, RPN13, MAG2, CNA1, TSR2, RPS1A, FPR4, ERO1, GTR1, YML119W,
BUL2, GIM5, UTP14, RPS1B, AMD1, CDC5, YMR027W, ARP9, ERB1, AEP1, UBX4, UTP15, MUB1, MYO5, RRB1, SIP5, RPL13B, TIF34, NUP53, EAR1, DDR48, YMR173W-A, SPT21, RTP1, GYL1,
DML1, ERG8, TRI1, RNT1, TIF11, PPA2, FCP1, NGL2, ABZ2, HAS1, YMR290W-A, PRE5, ADH6, YMR321C, RFA2, SKP2, KRI1, MRPS18, PCL1, YNL266W, IST1, PDR17, FOL1, GIS2, RTC4,
RPA49, YNL234W, CSL4, IPI3, YNL174W, YGP1, AAH1, KRE33, NAF1, YNL120C, DCP2, DBP2, NOP15, YAF9, MIC27, OCA1, APP1, MKS1, IMP4, FKH2, NOP2, MSG5, COG5, BDP1, KTR5,
FAP1, PUB1, HRB1, DOM34, VPS27, URK1, SEC12, BUD17, ZNG1, ABZ1, DBP6, YNR065C, GRE2, DCP1, CTR9, CDC33, TRM11, PAP2, MDY2, WRS1, REX4, BRX1, MDM20, TSR4, RRP6,
UTP23, PET127, SFM1, CYC2, HIR2, CKB2, WHI2, ETT1, LPL1, CKA2, CDC21, SKI7, RKI1, BFR1, YOR200W, NOC2, NPT1, MCT1, MGE1, SEC63, TRE2, RPN8, YTM1, MOD5, SNF2,
RRS1, YOR300W, RRG7, YOR309C, PRO2, FRT1, YOR331C, YOR342C, YOR343C, TYE7, MSC6, PRT1, PRE10, SAM4, DIM1, CUB1, APM1, SRP68, YPL238C, CBP3, HRR25, AFT2, RSA1, NIP100, MEX67,
PET20, PRM4, NOP53, FRK1, TFB2, VPS30, NOG1, GLR1, RPS6A, RLM1, ELP3, BRO1, SEN54, MUK1, BTS1, RGL1, VPS28, OAZ1, YPL044C, NOP4, SWI1, HAA1, SUT2, RPA135, EAF3,
CCL1, TAH18, SEC8, BRR1, ARO7, MED1, NOT5, RRP9, RBG1, MAK16, SEC17, NCL1, HHF1, HHT1, TRM7, MTR4, GYP6

Microarray analysis - WT vs TF Deletion (indirect evidence; Reimand 2010, PMID 20385592). Strain BY4741; S288C; R1158. Condition: Standard YPD conditions Dataset ewxtracted from The Longhorn Array Database (LAD). Transcription factor gene deletion. Genes negatively regulated (64):
YBP1, ATG15, HEM25, CYK3, TMA17, LUC7, NDE2, YDR271C, PHM6, PHO8, VTC1, AQY3, YFL040W, YFR057W, ZRT1, SEC15, SGF73, VIR1, RPN14, CAF130, QCR9, YCH1, QCR10, SMF2, LAM4,
SPL2, ARO9, YIL100W, TIR3, YIR042C, LAC1, GMH1, RAX2, DCN1, YLR140W, YLR302C, SPO77, YLR416C, DIF1, SMA2, SUR7, RCH1, SRT1, SPG5, ERG2, WSC2, YNL046W, YNR066C, NBA1, YOR008C-A,
ERP4, ATX2, ENV7, YPL162C, ODC1, SPO19, MGR2, MRX11, YPR003C, GDH3, FRT2, YAT1, CHS2, MAD2
